ModelSEED biochemistry: compounds

(R)-(2,4-Dichlorophenoxy)propanoate (cpd31276): formula C9H7Cl2O3, charge -1, mass 233.9851; SMILES C[C@@H](Oc1ccc(Cl)cc1Cl)C(=O)[O-]; InChIKey MZHCENGPTKEIGP-RXMQYKEDSA-M; synonyms (2R)-2-(2,4-dichlorophenoxy)propanoate; (R)-(2,4-dichlorophenoxy)propanoate = (R)-dichlorprop; (R)-dichlorprop; (R)-(2,4-dichlorophenoxy)propionate; (R)-Dichlorprop; KEGG C20685; MetaCyc CPD-15728; ChEBI 75288; reaction: O2 + 2-Oxoglutarate + (R)-(2,4-Dichlorophenoxy)propanoate => CO2 + Pyruvate + Succinate + 2,4-Dichlorophenol (rxn40313)
(S)-2-(4-Chloro-2-methylphenoxy)propanoate (cpd31277): formula C10H10ClO3, charge -1, mass 214.0397; SMILES Cc1cc(Cl)ccc1O[C@@H](C)C(=O)[O-]; InChIKey WNTGYJSOUMFZEP-ZETCQYMHSA-M; synonyms (2S)-2-(4-chloro-2-methylphenoxy)propanoate; (2S)-2-(4-chloro-2-methylphenoxy)propionate; (S)-mecoprop; (S)-Mecoprop; KEGG C20686; MetaCyc CPD-15724; ChEBI 75285; reaction: O2 + 2-Oxoglutarate + (S)-2-(4-Chloro-2-methylphenoxy)propanoate => CO2 + Pyruvate + Succinate + 4-Chloro-2-methylphenol (rxn40303)
(S)-(2,4-Dichlorophenoxy)propanoate (cpd31278): formula C9H7Cl2O3, charge -1, mass 233.9851; SMILES C[C@H](Oc1ccc(Cl)cc1Cl)C(=O)[O-]; InChIKey MZHCENGPTKEIGP-YFKPBYRVSA-M; synonyms (2S)-(2,4-dichlorophenoxy)propanoate; (2S)-2-(2,4-dichlorophenoxy)propanoate; (2S)-2-(2,4-dichlorophenoxy)propionate; (S)-dichlorprop; (S)-Dichlorprop; KEGG C20687; MetaCyc CPD-15726; ChEBI 75287; reaction: O2 + 2-Oxoglutarate + (S)-(2,4-Dichlorophenoxy)propanoate => CO2 + Pyruvate + Succinate + 2,4-Dichlorophenol (rxn40274)
2-Aminoethyl diphenylborinate (cpd31281): formula C14H17BNO, charge 1, mass 225.1325; SMILES [NH3+]CCOB(c1ccccc1)c1ccccc1; InChIKey BLZVCIGGICSWIG-UHFFFAOYSA-O; synonyms 2-APB; KEGG C20698
(8E,10S,12Z)-10-Hydroperoxyoctadeca-8,12-dienoate (cpd31284): formula C18H31O4, charge -1, mass 312.2301; SMILES CCCCC/C=C\C[C@@H](/C=C/CCCCCCC(=O)[O-])OO; InChIKey YONQBPOWOZLKHS-NDTUJAEZSA-M; synonyms (10S)-HPODE; (8E,10S,12Z)-10-hydroperoxyoctadec-8,12-dienoate; KEGG C20703; MetaCyc CPD-15842; ChEBI 75346; reaction: O2 + Linoleate => (8E,10S,12Z)-10-Hydroperoxyoctadeca-8,12-dienoate (rxn40335)
(8E,10S,12Z,15Z)-10-Hydroperoxyoctadeca-8,12,15-trienoate (cpd31285): formula C18H29O4, charge -1, mass 310.2144; SMILES CC/C=C\C/C=C\C[C@@H](/C=C/CCCCCCC(=O)[O-])OO; InChIKey PTYXOLTZOUXIKI-ZLXVQWIVSA-M; synonyms (8E,10S,12Z,15Z)-10-hydroperoxyoctadec-8,12,15-trienoate; 10(S)-HPOTE; 10(S)-HpOTre; KEGG C20704; MetaCyc CPD-15843; ChEBI 75348; reaction: O2 + Linolenate => (8E,10S,12Z,15Z)-10-Hydroperoxyoctadeca-8,12,15-trienoate (rxn40336)
4-O-(beta-L-Arabinofuranosyl-(1->2)-beta-L-arabinofuranosyl-(1->2)-beta-L-arabinofuranosyl)-(2S,4S)-4-hydroxyproline (cpd31286): formula C20H33NO15, charge 0, mass 527.185; SMILES O=C([O-])[C@@H]1C[C@H](O[C@H]2O[C@@H](CO)[C@H](O)[C@H]2O[C@H]2O[C@@H](CO)[C@H](O)[C@H]2O[C@H]2O[C@@H](CO)[C@H](O)[C@H]2O)C[NH2+]1; InChIKey FLSWFDOLGDBPBF-MKAUJSBJSA-N; synonyms (2S,4S)-4-{[beta-L-arabinofuranosyl-(1->2)-beta-L-arabinofuranosyl-(1->2)-beta-L-arabinofuranosyl]oxy}pyrrolidinium-2-carboxylate; (Ara-f)3-Hyp; Ara-f-beta1->2-Ara-f-beta1->2-Ara-f-Hyp; Ara3-Hyp; beta-L-arabinofuranosyl-(1->2)-beta-L-arabinofuranosyl-(1->2)-beta-L-arabinofuranosyl-(2S,4S)-4-hydroxyproline; KEGG C20705; MetaCyc CPD-15097; ChEBI 75879; reaction: H2O + 4-O-(beta-L-Arabinofuranosyl-(1->2)-beta-L-arabinofuranosyl-(1->2)-beta-L-arabinofuranosyl)-(2S,4S)-4-hydroxyproline <=> beta-L-Arabinofuranosyl-(1->2)-beta-L-arabinofuranose + 4-O-(beta-L-Arabinofuranosyl)-(2S,4S)-4-hydroxyproline (rxn40337)
4-O-(beta-L-Arabinofuranosyl)-(2S,4S)-4-hydroxyproline (cpd31287): formula C10H17NO7, charge 0, mass 263.1005; SMILES O=C([O-])[C@@H]1C[C@H](O[C@H]2O[C@@H](CO)[C@H](O)[C@H]2O)C[NH2+]1; InChIKey ABCIYWCIWZHVKW-BFZMHJHUSA-N; synonyms (2S,4S)-4-(beta-L-arabinofuranosyloxy)pyrrolidinium-2-carboxylate; Ara-Hyp; beta-L-arabinofuranosyl-(2S,4S)-4-hydroxyproline; KEGG C20706; MetaCyc CPD-15095; ChEBI 75880; reaction: H2O + 4-O-(beta-L-Arabinofuranosyl-(1->2)-beta-L-arabinofuranosyl-(1->2)-beta-L-arabinofuranosyl)-(2S,4S)-4-hydroxyproline <=> beta-L-Arabinofuranosyl-(1->2)-beta-L-arabinofuranose + 4-O-(beta-L-Arabinofuranosyl)-(2S,4S)-4-hydroxyproline (rxn40337)
26-Desgluco-avenacoside B (cpd31288): formula C51H82O23, charge 0, mass 1062.5247; SMILES C[C@@H]1O[C@@H](O[C@H]2[C@H](O[C@H]3CC[C@@]4(C)C(=CC[C@H]5[C@@H]6C[C@@H]7O[C@]8(CC[C@@](C)(CO)O8)[C@@H](C)[C@@H]7[C@@]6(C)CC[C@@H]54)C3)O[C@H](CO)[C@@H](O[C@@H]3O[C@H](CO)[C@@H](O)[C@H](O[C@@H]4O[C@H](CO)[C@@H](O)[C@H](O)[C@H]4O)[C@H]3O)[C@@H]2O)[C@H](O)[C@H](O)[C@H]1O; InChIKey LULJIKDTCPPZPH-LIBRINKRSA-N; synonyms (22S,25S)-3beta-{beta-D-glucopyranosyl-(1->3)-beta-D-glucopyranosyl-(1->4)-[alpha-L-rhamnosyl-(1->2)]-glucopyranosyloxy}-22,25-epoxyfurost-5-en-26-ol; (3beta,22S,25S)-26-hydroxy-22,25-epoxyfurost-5-en-3-yl 6-deoxy-alpha-L-mannopyranosyl-(1->2)-[beta-D-glucopyranosyl-(1->3)-beta-D-glucopyranosyl-(1->4)]-beta-D-glucopyranoside; (3beta,22S,25S)-3-{[6-deoxy-alpha-L-mannopyranosyl-(1->2)-[beta-D-glucopyranosyl-(1->3)-beta-D-glucopyranosyl-(1->4)]-beta-D-glucopyranosyl]oxy}-22,25-epoxyfurost-5-en-26-ol; KEGG C20707; MetaCyc CPD-15880; ChEBI 75931; reaction: H2O + Avenacoside B <=> D-Glucose + 26-Desgluco-avenacoside B (rxn40338)
Robenacoxib (cpd31289): formula C16H12F4NO2, charge -1, mass 327.0882; SMILES CCc1ccc(Nc2c(F)c(F)cc(F)c2F)c(CC(=O)[O-])c1; InChIKey ZEXGDYFACFXQPF-UHFFFAOYSA-M; synonyms robenacoxibum; {5-ethyl-2-[(2,3,5,6-tetrafluorophenyl)amino]phenyl}acetic acid; KEGG C20708; MetaCyc CPD-25164
Ginsenoside Rb1 (cpd31292): formula C54H92O23, charge 0, mass 1108.6029; SMILES CC(C)=CCCC(C)(O[C@@H]1O[C@H](CO[C@@H]2O[C@H](CO)[C@@H](O)[C@H](O)[C@H]2O)[C@@H](O)[C@H](O)[C@H]1O)[C@H]1CC[C@]2(C)[C@@H]1[C@H](O)C[C@@H]1[C@@]3(C)CC[C@H](O[C@@H]4O[C@H](CO)[C@@H](O)[C@H](O)[C@H]4O[C@@H]4O[C@H](CO)[C@@H](O)[C@H](O)[C@H]4O)C(C)(C)[C@@H]3CC[C@]12C; InChIKey GZYPWOGIYAIIPV-JBDTYSNRSA-N; KEGG C20713; reaction: UDP-glucose + Ginsenoside Rd <=> UDP + H+ + Ginsenoside Rb1 (rxn40357)
3-Oxodecanoate (cpd31293): formula C10H17O3, charge -1, mass 186.1256; SMILES CCCCCCCC(=O)CC(=O)[O-]; InChIKey YXTHWTPUTHTODU-UHFFFAOYSA-M; synonyms 3-oxodecanoic acid; beta-ketodecanoate; beta-ketodecanoic acid; KEGG C20714; MetaCyc CPD-15743; reaction: H+ + Anthranilyl-CoA + 3-Oxodecanoate => H2O + CoA + CO2 + 2-heptyl-4(1H)-quinolone (rxn40345)
Vancomycin aglycone (cpd31296): formula C53H52Cl2N8O17, charge 0, mass 1142.2827; SMILES C[NH2+][C@H](CC(C)C)C(=O)N[C@H]1C(=O)N[C@@H](CC(N)=O)C(=O)N[C@H]2C(=O)N[C@H]3C(=O)N[C@H](C(=O)N[C@H](C(=O)[O-])c4cc(O)cc(O)c4-c4cc3ccc4O)[C@H](O)c3ccc(c(Cl)c3)Oc3cc2cc(c3O)Oc2ccc(cc2Cl)[C@H]1O; InChIKey JHIKFOISFAQTJQ-YZANBJIASA-N; synonyms (1S,2R,18R,19R,22S,25R,28R,40S)-22-(2-amino-2-oxoethyl)-5,15-dichloro-2,18,32,35,37-pentahydroxy-19-{[(2R)-4-methyl-2-(methylazaniumyl)pentanoyl]amino}-48-oxido-20,23,26,42,44-pentaoxo-7,13-dioxa-21,24,27,41,43-pentaazaoctacyclo[26.14.2.2(3,6).2(14,17).1(8,12).1(29,33).0(10,25).0(34,39)]pentaconta-3,5,8(48),9,11,14,16,29(45),30,32,34,36,38,46,49-pentadecaene-40-carboxylate; KEGG C20719; ChEBI 77981; reaction: UDP-glucose + Vancomycin aglycone <=> UDP + H+ + Desvancosaminyl-vancomycin (rxn40348)
Ginsenoside Rd (cpd31301): formula C48H82O18, charge 0, mass 946.5501; SMILES CC(C)=CCCC(C)(O[C@@H]1O[C@H](CO)[C@@H](O)[C@H](O)[C@H]1O)[C@H]1CC[C@]2(C)[C@@H]1[C@H](O)C[C@@H]1[C@@]3(C)CC[C@H](O[C@@H]4O[C@H](CO)[C@@H](O)[C@H](O)[C@H]4O[C@@H]4O[C@H](CO)[C@@H](O)[C@H](O)[C@H]4O)C(C)(C)[C@@H]3CC[C@]12C; InChIKey RLDVZILFNVRJTL-IWFVLDDISA-N; KEGG C20725; reaction: UDP-glucose + Ginsenoside Rd <=> UDP + H+ + Ginsenoside Rb1 (rxn40357)
Kaempferol 3-O-beta-D-xyloside (cpd31303): formula C20H17O10, charge -1, mass 418.09; SMILES O=c1c(O[C@@H]2OC[C@@H](O)[C@H](O)[C@H]2O)c(-c2ccc(O)cc2)oc2cc([O-])cc(O)c12; InChIKey RNVUDWOQYYWXBJ-BWYUNELBSA-M; synonyms 5-hydroxy-2-(4-hydroxyphenyl)-4-oxo-3-(beta-D-xylopyranosyloxy)-4H-chromen-7-olate; KEGG C20727; MetaCyc CPD-15540; ChEBI 76272; reaction: UDP-xylose + Kaempferol => UDP + H+ + Kaempferol 3-O-beta-D-xyloside (rxn40359)
[Protein]-FMN-L-Threonine (cpd31305): formula C22H26N6O11PR2, charge -1, mass 0.0; SMILES *NC(=O)[C@@H](NC(*)=O)[C@@H](C)OP(=O)([O-])OC[C@@H](O)[C@@H](O)[C@@H](O)Cn1c2nc(=O)[nH]c(=O)c-2nc2cc(C)c(C)cc21; synonyms [Protein]-flavin mononucleotide-L-threonine; [Protein]-riboflavin-5'-phosphate-L-threonine; KEGG C20730; reaction: FAD + [Protein]-L-threonine <=> AMP + H+ + [Protein]-FMN-L-Threonine (rxn40363)
Penitrem B (cpd31306): formula C37H45NO5, charge 0, mass 583.3298; SMILES C=C1Cc2ccc3[nH]c4c5c3c2[C@H]2[C@@H]1C[C@@H]2C(C)(C)O[C@H]5[C@@H]1CC[C@@]2(O)[C@@]35O[C@@H]3[C@@H](O)[C@@H](C(=C)C)O[C@H]5CC[C@]2(C)[C@@]41C; InChIKey CRPJNVUYZRFGAK-WKAGVDCZSA-N; KEGG C20731
Mycothiol S-conjugate (cpd31307): formula C17H29N2O12RS, charge 0, mass 0.0; SMILES *SC[C@H](NC(C)=O)C(=O)N[C@H]1[C@@H](O[C@@H]2[C@H](O)[C@H](O)[C@@H](O)[C@H](O)[C@H]2O)O[C@H](CO)[C@@H](O)[C@@H]1O; synonyms CPD-15479; a mycothiol S-conjugate; KEGG C20732; MetaCyc CPD-15479; reaction: H2O + Mycothiol S-conjugate <=> H+ + Mercapturic acid + 1-O-(2-Amino-2-deoxy-alpha-D-glucopyranosyl)-1D-myo-inositol (rxn40367)
3-O-[N-Acetyl-beta-D-galactosaminyl-(1->3)-N-acetyl-beta-D-glucosaminyl-(1->4)-alpha-D-mannosyl]-L-threonyl-[protein] (cpd31308): formula C27H44N4O18R2, charge 0, mass 0.0; SMILES *NC(=O)[C@@H](NC(*)=O)[C@@H](C)O[C@H]1O[C@H](CO)[C@@H](O[C@@H]2O[C@H](CO)[C@@H](O)[C@H](O[C@@H]3O[C@H](CO)[C@H](O)[C@H](O)[C@H]3NC(C)=O)[C@H]2NC(C)=O)[C@H](O)[C@@H]1O; KEGG C20734; reaction: UDP-N-acetyl-D-galactosamine + 3-O-[N-Acetyl-beta-D-glucosaminyl-(1->4)-alpha-D-mannosyl]-L-threonyl-[protein] <=> UDP + H+ + 3-O-[N-Acetyl-beta-D-galactosaminyl-(1->3)-N-acetyl-beta-D-glucosaminyl-(1->4)-alpha-D-mannosyl]-L-threonyl-[protein] (rxn40369)
N-Acyl-aromatic-L-amino acid (cpd31309): formula C4H4NO3R2, charge -1, mass 0.0; SMILES *C[C@H](NC(*)=O)C(=O)[O-]; KEGG C20735; reaction: H2O + H+ + N-Acyl-aromatic-L-amino acid <=> Carboxylic acid + Aromatic amino acid (rxn40370)
Gypenoside XVII (cpd31310): formula C48H82O18, charge 0, mass 946.5501; SMILES CC(C)=CCCC(C)(O[C@@H]1O[C@H](CO[C@@H]2O[C@H](CO)[C@@H](O)[C@H](O)[C@H]2O)[C@@H](O)[C@H](O)[C@H]1O)[C@H]1CC[C@]2(C)[C@@H]1[C@H](O)C[C@@H]1[C@@]3(C)CC[C@H](O[C@@H]4O[C@H](CO)[C@@H](O)[C@H](O)[C@H]4O)C(C)(C)[C@@H]3CC[C@]12C; InChIKey ZRBFCAALKKNCJG-SJYBZOGZSA-N; synonyms Ginsenoside XVII; KEGG C20736
alpha-NADH (cpd31316): formula C21H27N7O14P2, charge -2, mass 665.1248; SMILES NC(=O)C1=CN([C@H]2O[C@H](COP(=O)([O-])OP(=O)([O-])OC[C@H]3O[C@@H](n4cnc5c(N)ncnc54)[C@H](O)[C@@H]3O)[C@@H](O)[C@H]2O)C=CC1; InChIKey BOPGDPNILDQYTO-OPDHFMQKSA-L; KEGG C20744; MetaCyc CPD-16006; reaction: O2 + H+ + alpha-NADH => NAD + H2O2 (rxn40383)
alpha-NADPH (cpd31317): formula C21H26N7O17P3, charge -4, mass 745.0911; SMILES NC(=O)C1=CN([C@H]2O[C@H](COP(=O)([O-])OP(=O)([O-])OC[C@H]3O[C@@H](n4cnc5c(N)ncnc54)[C@H](OP(=O)([O-])[O-])[C@@H]3O)[C@@H](O)[C@H]2O)C=CC1; InChIKey ACFIXJIJDZMPPO-OPDHFMQKSA-J; synonyms alpha-dihydronicotinamide adenine dinucleotide phosphate; KEGG C20745; MetaCyc CPD-16005; reaction: O2 + H+ + alpha-NADPH => NADP + H2O2 (rxn40384)
(R)-Malyl-CoA (cpd31319): formula C25H35N7O20P3S, charge -5, mass 883.1262; SMILES CC(C)(COP(=O)([O-])OP(=O)([O-])OC[C@H]1O[C@@H](n2cnc3c(N)ncnc32)[C@H](O)[C@@H]1OP(=O)([O-])[O-])[C@@H](O)C(=O)NCCC(=O)NCCSC(=O)C[C@@H](O)C(=O)[O-]; InChIKey HJQWLHMLMCDAEL-UEOCDHLLSA-I; synonyms (3R)-3-Carboxy-3-hydroxypropanoyl-CoA; KEGG C20747; reaction: Succinyl-CoA + D-Malate <=> Succinate + (R)-Malyl-CoA (rxn40389)
Desulfo-A47934 (cpd31327): formula C58H43Cl3N7O18, charge -1, mass 1231.1808; SMILES N[C@H]1C(=O)N[C@@H]2Cc3ccc(c(Cl)c3)Oc3cc4cc(c3O)Oc3ccc(cc3Cl)[C@@H](O)[C@@H]3NC(=O)[C@H](NC(=O)[C@@H]4NC(=O)[C@@H](NC2=O)c2cc(O)cc(c2)Oc2cc1ccc2O)c1cc(Cl)c(O)c(c1)-c1c(O)cc(O)cc1[C@@H](C(=O)[O-])NC3=O; InChIKey KJTFTWQSEBLIPM-QLRHZSCISA-M; KEGG C20759; reaction: Adenosine 3-5-bisphosphate + A47934 => 3-phosphoadenylylsulfate + Desulfo-A47934 (rxn40401)